MNXR136551: holo-[acyl-carrier protein] synthase

Reaction: adenosine 3',5'-bisphosphate + ACP = CoA
Not balanced or not checked.
Compounds:
- adenosine 3',5'-bisphosphate (MNXM1103458; chebi:58343), C10H11N5O10P2, charge -4, SMILES NC1=NC=NC2=C1N=CN2[C@@H]1O[C@H](COP(=O)([O-])[O-])[C@@H](OP(=O)([O-])[O-])[C@H]1O
- ACP (MNXM740696; seedM:cpd11493)
- CoA (MNXM727276; chebi:57287), C21H32N7O16P3S, charge -4, SMILES CC(C)(COP(=O)([O-])OP(=O)([O-])OC[C@H]1O[C@@H](N2C=NC3=C2N=CN=C3N)[C@H](O)[C@@H]1OP(=O)([O-])[O-])[C@@H](O)C(=O)NCCC(=O)NCCS

The same reaction in each source database:
- ModelSEED rxn11198 (holo-[acyl-carrier protein] synthase; rll_6): CoA = Adenosine 3-5-bisphosphate + ACP
